Organism: Mycobacterium leprae (strain TN)

Sub-pathway: L-leucine from 3-methyl-2-oxobutanoate
Step 1 of 4: 2-isopropylmalate synthase, gene leuA (ML2324), UniProt Q9CB76, EC 2.3.3.13
  3-methyl-2-oxobutanoate + acetyl-CoA + H2O = (2S)-2-isopropylmalate + CoA + H(+) [RHEA:21524]
  Cofactors: Mg(2+)
  Location: Cytoplasm
  Evidence for the pathway: by sequence model
Step 2 of 4: 3-isopropylmalate dehydratase large subunit, gene leuC (ML1685), UniProt O33123, EC 4.2.1.33
  (2R,3S)-3-isopropylmalate = (2S)-2-isopropylmalate [RHEA:32287]
  Cofactors: [4Fe-4S] cluster
  Evidence for the pathway: by sequence model
Step 2 of 4: 3-isopropylmalate dehydratase small subunit, gene leuD (ML1684), UniProt O33124, EC 4.2.1.33
  (2R,3S)-3-isopropylmalate = (2S)-2-isopropylmalate [RHEA:32287]
Step 3 of 4: 3-isopropylmalate dehydrogenase, gene leuB (ML1691), UniProt O33117, EC 1.1.1.85
  (2R,3S)-3-isopropylmalate + NAD(+) = 4-methyl-2-oxopentanoate + CO2 + NADH [RHEA:32271]
  Cofactors: Mg(2+), Mn(2+)
  Location: Cytoplasm
  Function: Catalyzes the oxidation of 3-carboxy-2-hydroxy-4-methylpentanoate (3-isopropylmalate) to 3-carboxy-4-methyl-2-oxopentanoate. The product decarboxylates to 4-methyl-2 oxopentanoate (By similarity).
Step 4 of 4: Probable branched-chain-amino-acid aminotransferase, gene ilvE (ML0866), UniProt O32954, EC 2.6.1.42
  L-leucine + 2-oxoglutarate = 4-methyl-2-oxopentanoate + L-glutamate [RHEA:18321]
  L-isoleucine + 2-oxoglutarate = (S)-3-methyl-2-oxopentanoate + L-glutamate [RHEA:24801]
  L-valine + 2-oxoglutarate = 3-methyl-2-oxobutanoate + L-glutamate [RHEA:24813]
  Cofactors: pyridoxal 5'-phosphate

Pathway: L-leucine biosynthesis (amino-acid biosynthesis) in Mycobacterium leprae (strain TN).
